Caption: Top: Five strains out of four representative clostridial species were selected and evaluated as the host to be engineered for ester production in this study. We hypothesized that the different metabolic fluxes within different strains would make a big difference for the desirable ester production. The metabolic pathways of the four different species were represented in four different colors. Bottom: Fatty acid esters could be synthesized through two primary biological pathways: one is through the esterification of fatty acid and alcohol catalyzed by lipases, and the other is through the condensation of acyl-CoA and alcohol catalyzed by alcohol acyl transferases (AATs). Key genes in the pathway: pta phosphotransacetylase, ack acetate kinase, thl thiolase, hbd beta-hydroxybutyryl-CoA dehydrogenase, crt crotonase, bcd butyryl-CoA dehydrogenase, adh alcohol dehydrogenase, adhE aldehyde-alcohol dehydrogenase, adc acetoacetate decarboxylase, ctfAB CoA transferase, ptb phosphotransbutyrylase, buk butyrate kinase, ald aldehyde dehydrogenase. EA: ethyl acetate, EB: ethyl butyrate, BA: butyl acetate, BB: butyl butyrate.
Paper: Renewable fatty acid ester production in Clostridium. Jun Feng, et al. Nat Commun. 2021;12:4368. PMC8285483, F1
Pathway figure: Engineering of solventogenic clostridia for fatty acid ester production
